A lipid-related gene of Arabidopsis thaliana (LIPID MAPS Proteome Database).

EC Number: 3.1.1.-
Similarity: Belongs to the 'GDSL' lipolytic enzyme family. {ECO:0000305}.
Subcellular Location: Secreted {ECO:0000305}.
BioCyc pathways: triacylglycerol degradation
GO function: lipase activity (IEA)
GO process: lipid catabolic process (IEA)
GO component: extracellular region (IEA)
Domains: Lipase, GDSL; Lipase, GDSL, active site

Name of this entry: AT5G03820, GDSL esterase/lipase (Arabidopsis thaliana).